Left side:
- alfacalcidol: CHEBI:31186; formula C27H44O2, charge 0; SMILES C=C1/C(=C\C=C2/CCC[C@]3(C)[C@@H]([C@H](C)CCCC(C)C)CC[C@@H]23)C[C@@H](O)C[C@@H]1O
- O2 [dioxygen]: CHEBI:15379; formula O2, charge 0; SMILES O=O
- 2 x reduced [adrenodoxin]: GENERIC:9998; reactive part [2Fe-2S](1+) (CHEBI:33738)
- 2 x H(+) [hydron]: CHEBI:15378; formula H, charge 1; SMILES [H+]
Right side:
- calcitriol: CHEBI:17823; formula C27H44O3, charge 0; SMILES C=C1/C(=C\C=C2/CCC[C@]3(C)[C@@H]([C@H](C)CCCC(C)(C)O)CC[C@@H]23)C[C@@H](O)C[C@@H]1O
- H2O [water]: CHEBI:15377; formula H2O, charge 0; SMILES O
- 2 x oxidized [adrenodoxin]: GENERIC:9999; reactive part [2Fe-2S](2+) (CHEBI:33737)
Reaction SMILES (left to right): [H][C@@]12CC[C@]([H])([C@H](C)CCCC(C)C)[C@@]1(C)CCC/C2=C\C=C1\C[C@@H](O)C[C@H](O)C1=C.S1[Fe]S[Fe+]1.S1[Fe]S[Fe+]1.O=O.[H+].[H+]>>[H][C@@]12CC[C@]([H])([C@H](C)CCCC(C)(C)O)[C@@]1(C)CCC/C2=C\C=C1\C[C@@H](O)C[C@H](O)C1=C.S1[Fe+]S[Fe+]1.S1[Fe+]S[Fe+]1.[H]O[H]
Status: approved, chemically balanced.

Literature: PMID:15465040

These participants make up RHEA:46592: alfacalcidol + 2 reduced [adrenodoxin] + O2 + 2 H(+) = calcitriol + 2 oxidized [adrenodoxin] + H2O
